KRTAP11-1 (keratin associated protein 11-1)
Signalling relations curated in SPIKE. Organism: Homo sapiens.

- Interacts with: ELF3 (Y2H) [PMID 17145710, 17353931]